Type: protein
Organism: Homo sapiens

Targets:
- [this protein] up-regulates GLI2 (indirect). PMID 33083751
- [this protein] down-regulates the activity of CTNNB1 (indirect). PMID 33083751
- [this protein] down-regulates CTNNB1 by binding. PMID 10549281
- [this protein] is a component of [this protein]/POU5F1 (complex). PMID 23474895

Regulator: SOX17
Identifier: Q9H6I2
Protein name: Transcription factor SOX-17